Type: synthetic organic

Targets:
1. M1 receptor [CHRM1] (allosteric modulator, neutral; pKd 3.2; human; PMID 9495826)
2. M1 receptor [CHRM1] (allosteric modulator, positive; pKd 3.2; human; PMID 9495826)
3. M2 receptor [CHRM2] (allosteric modulator, negative; pKd 3.5; human; PMID 9495826)
4. M2 receptor [CHRM2] (allosteric modulator, positive; pKd 3.5; human; PMID 9495826)
5. M3 receptor [CHRM3] (allosteric modulator, neutral; pKd 2.5; human; PMID 9495826)
6. M3 receptor [CHRM3] (allosteric modulator, positive; pKd 2.5; human; PMID 9495826)
7. M4 receptor [CHRM4] (allosteric modulator, neutral; pKd 3.6; human; PMID 9495826)
8. M4 receptor [CHRM4] (allosteric modulator, positive; pKd 3.6; human; PMID 9495826)
9. M5 receptor [CHRM5] (allosteric modulator, negative; pKd 2.3; human; PMID 9495826)
10. M5 receptor [CHRM5] (allosteric modulator, positive; pKd 2.3; human; PMID 9495826)

Ligand: brucine N-oxide